Pathway: L-cysteine biosynthesis
Organism: Pseudomonas aeruginosa (strain ATCC 15692 / DSM 22644 / CIP 104116 / JCM 14847 / LMG 12228 / 1C / PRS 101 / PAO1)

Class: Amino-acid biosynthesis

Sub-pathway: L-cysteine from L-serine
Step 2 of 2: Cysteine synthase B, gene cysM (PA0932), UniProt Q9I526, EC 2.5.1.47
  O-acetyl-L-serine + hydrogen sulfide = L-cysteine + acetate [RHEA:14829]
  Cofactors: pyridoxal 5'-phosphate
